Necrotizing lymphadenitis may be induced by overexpression of Toll-like receptor7 (TLR7) caused by reduced TLR9 transport in plasmacytoid dendritic cells (PDCs)
Necrotizing lymphadenitis may be induced by overexpression of Toll-like receptor7 (TLR7) caused by reduced TLR9 transport in plasmacytoid dendritic cells (PDCs). Shigeyuki Asano, et al. J Clin Exp Hematop. 2021 Jun;61(2):85-92. PMC8265496, F4

Representative signaling pathways of TLR7 and TLR9 in PDCs in NEL. TLR7 and TLR9 present in the ER of PDCs under normal conditions, but when pathogens invade the host, TLR7 and TLR9 migrate to endolysosomes and recognize them quickly. Overexpression of TRL7 recruits adaptor molecular complexes such as MyD88 and other proteins. Later, it induces the production of IFN-α. This signaling pathway is important for host defense against pathogens such as viruses. *PAMP; pathogen-associated molecular pattern. TLR7(9); Toll-like receptor 7(9).

Automatic matches of the figure's words to Homo sapiens gene names (unchecked): MYD88, IRAK4, IRAK1, TRAF6, TLR7, PDC, IRF7, TLR9
Automatic matches of the figure's words to Mus musculus gene names (unchecked): Myd88, Irak4, Irak1, Traf6, Tlr7, Pdc, Irf7, Tlr9
